EC 5.3.99.10: thiazole tautomerase

Class: Isomerases (EC 5.-.-.-) > Intramolecular oxidoreductases (EC 5.3.-.-) > Other intramolecular oxidoreductases (EC 5.3.99.-)
Reaction catalysed:
- 2-[(2R,5Z)-2-carboxy-4-methylthiazol-5(2H)-ylidene]ethyl phosphate = 2-(2-carboxy-4-methylthiazol-5-yl)ethyl phosphate
Rhea reactions: 2-[(2R,5Z)-2-carboxy-4-methylthiazol-5(2H)-ylidene]ethyl phosphate = 2-(2-carboxy-4-methylthiazol-5-yl)ethyl phosphate (RHEA:31459)
Comments:
- The enzyme catalyzes the irreversible aromatization of the thiazole moiety of 2-[(2R,5Z)-2-carboxy-4-methylthiazol-5(2H)-ylidene]ethyl phosphate.
Pathways recorded on its proteins:
- Cofactor biosynthesis; thiamine diphosphate biosynthesis (1)

Swiss-Prot proteins (1 in 1 organisms):
- Bacillus subtilis (strain 168): tenI (P25053)
